Pathway figure: Maintenance of genome stability through the heterochromatin pathway
Paper: Chromatin signatures of cancer. Marc A. Morgan, et al. Genes Dev. 2015 Feb 1;29(3):238-249. PMC4318141, Figure 3
Candidate Homo sapiens genes, from OCR of the figure and alias matching: ADCY8, SIRT6, ADCY1, SIRT2, SIRT7, SIRT1, PRDX2, HDAC9, ADCY6, ADCY7, ADCY9, ADCY4, ADCY10, HDAC6, HDAC5, HDAC1, HDAC4, CBX5, SETDB1, HDAC11, SIRT3, HDAC2, HDAC3, ADCY3, SIRT4, HDAC10, ADCY2, HDAC8, ADCY5, SIRT5, HDAC7

Caption: Maintenance of genome stability through the heterochromatin pathway. Centromeric heterochromain is essential for normal segregation of chromosomes during mitosis, and defects in this pathway result in aneuploidy. H3K9me3 and binding of HP-1 are hallmarks of heterochromatin. At pericentromeric heterochromatin, SETDB1 monomethylates H3K9, whereas Suv39 converts H3K9me1 to H3K8me2/3. Disruption of Suv39 function results in aneuploidy and lymphoma development in mice. Active deacetylation is also important for centromeric heterochromatin. Treatment of cells with the class I and II histone deacetylase inhibitor TSA results in abnormal mitosis. Similarly, Suv39 and SETDB1 are essential for telomeric heterochromatin. At telomeres, disruption of Suv39 results in loss of H3K9me2/3 and a depletion of HP-1 recruitment. However, Suv39 mutant telomeres contain increased H3K9me1 mediated by SETDB1 and exhibit abnormal telomere lengthening. Overexpression of SETDB1 has been reported in some cancers. Whereas centromeres depend on type I and II HDACs, the sirtuin deacetylase SIRT6 is essential at telomeres. Lack of SIRT6 in mice results in telomere fusions and premature senescence. In other contexts, SIRT6 functions as a tumor suppressor.
